superpathway of cholesterol degradation II (cholesterol dehydrogenase)

Source: MetaCyc pathway diagram

Identifier: PWY-6947

Processes:
1. NAD+ + cholesterol => H+ + NADH + cholest-5-en-3-one
   catalysed by: HsdD
2. cholest-5-en-3-one => cholest-4-en-3-one
   catalysed by: ChoB; HsdD
3. 2 H+ + O2 + 2 a reduced ferredoxin [iron-sulfur] cluster + cholest-4-en-3-one => 2 an oxidized ferredoxin [iron-sulfur] cluster + H2O + (25R)-26-hydroxycholest-4-en-3-one
4. (25R)-26-hydroxycholest-4-en-3-one + 2 H+ + 2 a reduced ferredoxin [iron-sulfur] cluster + O2 => (25R)-26-oxocholest-4-en-3-one + 2 an oxidized ferredoxin [iron-sulfur] cluster + 2 H2O
5. 2 a reduced ferredoxin [iron-sulfur] cluster + H+ + (25R)-26-oxocholest-4-en-3-one + O2 => H2O + 2 an oxidized ferredoxin [iron-sulfur] cluster + (25R)-3-oxocholest-4-en-26-oate
6. ATP + (25R)-3-oxocholest-4-en-26-oate + coenzyme A => AMP + diphosphate + (25R)-3-oxocholest-4-en-26-oyl-CoA
   catalysed by: Rv3515c
7. (25R)-3-oxocholest-4-en-26-oyl-CoA <=> (25S)-3-oxocholest-4-en-26-oyl-CoA
   catalysed by: Mcr
8. O2 + H+ + cholest-4-en-3-one + NADH => NAD+ + H2O + (25S)-26-hydroxycholest-4-en-3-one
9. (25S)-26-hydroxycholest-4-en-3-one + H+ + NADH + O2 => (25S)-26-oxocholest-4-en-3-one + NAD+ + 2 H2O
10. O2 + NADH + (25S)-26-oxocholest-4-en-3-one => H2O + (25S)-3-oxocholest-4-en-26-oate + NAD+
11. coenzyme A + (25S)-3-oxocholest-4-en-26-oate + ATP => (25S)-3-oxocholest-4-en-26-oyl-CoA + diphosphate + AMP
   catalysed by: 3-oxocholest-4-en-26-oate–CoA ligase; medium-chain acyl-CoA synthetase [peroxisomal membrane]; Rv3515c
12. A + (25S)-3-oxocholest-4-en-26-oyl-CoA => 3-oxocholest-4,24-dien-26-oyl-CoA + A(H2)
   catalysed by: 3-oxocholest-4-en-26-oyl-CoA dehydrogenase (MT3608, MT3609)
13. 3-oxocholest-4,24-dien-26-oyl-CoA + H2O => 24-hydroxy-3-oxocholest-4-en-26-oyl-CoA
   catalysed by: Rv3516
14. 24-hydroxy-3-oxocholest-4-en-26-oyl-CoA + NAD+ => 3,24-dioxocholest-4-en-26-oyl-CoA + H+ + NADH
15. 3,24-dioxocholest-4-en-26-oyl-CoA + coenzyme A => 3-oxochol-4-en-24-oyl-CoA + propanoyl-CoA
16. A + 3-oxochol-4-en-24-oyl-CoA => 3-oxochol-4,22-dien-24-oyl-CoA + A(H2)
   catalysed by: Rv3573c
17. H2O + 3-oxochol-4,22-dien-24-oyl-CoA => 22-hydroxy-3-oxochol-4-en-24-oyl-CoA
18. NAD+ + 22-hydroxy-3-oxochol-4-en-24-oyl-CoA => 3,22-dioxochol-4-en-24-oyl-CoA + H+ + NADH
19. 3,22-dioxochol-4-en-24-oyl-CoA + coenzyme A => acetyl-CoA + 3-oxo-4-pregnene-20-carboxyl-CoA
   catalysed by: 3-ketoacyl-CoA thiolase / 3-oxoacyl CoA thiolase; 3-ketoacyl-CoA thiolase, peroxisomal [peroxisome]
20. A + 3-oxo-4-pregnene-20-carboxyl-CoA => 3-oxo-4,17-pregnadiene-20-carboxyl-CoA + A(H2)
   catalysed by: 3-oxo-23,24-bisnorchol-4-en-22-oyl-CoA dehydrogenase (06530, 06520); 3-oxo-23,24-bisnorchol-4-en-22-oyl-CoA dehydrogenase (Rv3543c, Rv3544c)
21. 3-oxo-4,17-pregnadiene-20-carboxyl-CoA + H2O => 17-hydroxy-3-oxo-4-pregnane-20-carboxyl-CoA
   catalysed by: 3-oxo-23,24-bisnorchol-4,17(20)-dien-22-oyl-CoA hydratase (06550, 06540)
22. 17-hydroxy-3-oxo-4-pregnane-20-carboxyl-CoA => androst-4-ene-3,17-dione + propanoyl-CoA
   catalysed by: MT3644; 06560
23. androst-4-ene-3,17-dione + A => A(H2) + androsta-1,4-diene-3,17-dione
   catalysed by: KstD (needs or is activated by 17-β-hydroxy-5-α-androstan-3-one); TesH; KSTD1
24. O2 + H+ + NADH + androsta-1,4-diene-3,17-dione => H2O + 9α-hydroxyandrosta-1,4-diene-3,17-dione + NAD+
   catalysed by: 3-ketosteroid 9α-hydroxylase complex (KshA, KshB) (needs or is activated by Fe2+, a [2Fe-2S] iron-sulfur cluster, FAD, a Rieske [2Fe-2S] iron-sulfur cluster) (inhibited by o-phenanthroline, Zn2+); 3-ketosteroid 9α-hydroxylase (KshA, KshB); 3-ketosteroid 9α-hydroxylase reductase component
25. 9α-hydroxyandrosta-1,4-diene-3,17-dione => 3-hydroxy-9,10-secoandrosta-1,3,5(10)-triene-9,17-dione
26. O2 + 3-hydroxy-9,10-secoandrosta-1,3,5(10)-triene-9,17-dione + FMNH2 => H2O + H+ + FMN + 3,4-dihydroxy-9,10-secoandrosta-1,3,5(10)-triene-9,17-dione
   catalysed by: HsaA
27. O2 + 3,4-dihydroxy-9,10-secoandrosta-1,3,5(10)-triene-9,17-dione => (1E,2Z)-3-hydroxy-5,9,17-trioxo-4,5:9,10-disecoandrosta-1 (10),2-dien-4-oate + H+
   catalysed by: HsaC; TesB
28. (1E,2Z)-3-hydroxy-5,9,17-trioxo-4,5:9,10-disecoandrosta-1 (10),2-dien-4-oate + H2O => (2Z,4Z)-2-hydroxyhexa-2,4-dienoate + H+ + 3-[(3aS,4S,7aS)-7a-methyl-1,5-dioxo-octahydro-1H-inden-4-yl]propanoate
   catalysed by: HsaD; TesD
29. ATP + coenzyme A + 3-[(3aS,4S,7aS)-7a-methyl-1,5-dioxo-octahydro-1H-inden-4-yl]propanoate => AMP + diphosphate + 3-[(3aS,4S,7aS)-7a-methyl-1,5-dioxo-octahydro-1H-inden-4-yl]propanoyl-CoA
   catalysed by: ro04595; medium-chain acyl-CoA synthetase [peroxisomal membrane]; Rv3561
30. 3-[(3aS,4S,7aS)-7a-methyl-1,5-dioxo-octahydro-1H-inden-4-yl]propanoyl-CoA + NADPH + H+ => 5-hydroxy-3-[(3aS,4S,5R,7aS)-7a-methyl-1,5-dioxo-octahydro-1H-inden-4-yl]propanoyl-CoA + NADP+
31. A + 5-hydroxy-3-[(3aS,4S,5R,7aS)-7a-methyl-1,5-dioxo-octahydro-1H-inden-4-yl]propanoyl-CoA => (2E)-3-[(3aS,4S,5R,7aS)-5-hydroxy-7a-methyl-1-oxo-octahydro-1H-inden-4-yl]prop-2-enoyl-CoA + A(H2)
   catalysed by: 07030; Rv3560c
32. H2O + (2E)-3-[(3aS,4S,5R,7aS)-5-hydroxy-7a-methyl-1-oxo-octahydro-1H-inden-4-yl]prop-2-enoyl-CoA => 3-[(3aS,4S,5R,7aS)-5-hydroxy-7a-methyl-1-oxo-octahydro-1H-inden-4-yl]-3-hydroxypropanoyl-CoA
33. NAD+ + 3-[(3aS,4S,5R,7aS)-5-hydroxy-7a-methyl-1-oxo-octahydro-1H-inden-4-yl]-3-hydroxypropanoyl-CoA => NADH + 3-[(3aS,4S,5R,7aS)-5-hydroxy-7a-methyl-1-oxo-octahydro-1H-inden-4-yl]-3-oxopropanoyl-CoA + H+
34. H2O + 3-[(3aS,4S,5R,7aS)-5-hydroxy-7a-methyl-1-oxo-octahydro-1H-inden-4-yl]-3-oxopropanoyl-CoA => 3-[(3aS,4S,5R,7aS)-5-hydroxy-7a-methyl-1-oxo-octahydro-1H-indene-4-carboxylate + acetyl-CoA
35. (2Z,4Z)-2-hydroxyhexa-2,4-dienoate + H2O => (S)-4-hydroxy-2-oxohexanoate
   catalysed by: HsaE; TesE
36. (S)-4-hydroxy-2-oxohexanoate => 1-propanal + pyruvate
   catalysed by: TesG; HsaF
37. NADH + propanoyl-CoA + H+ <=> coenzyme A + 1-propanal + NAD+
   catalysed by: HsaG; acetaldehyde dehydrogenase; PduP; TesF
